Enzyme: THAP12
Organism: Homo sapiens
Modification: phosphorylation
Protein name: 52 kDa repressor of the inhibitor of the protein kinase

Substrates and sites (the sources may list a subunit or partner of the modifying enzyme):
- EIF2S1: Ser52 [HPRD, KEA, PhosphoSite, SIGNOR, phosphoELM; PMID 10542257, 1677563, 9819435]